MNXR166661: reaction in the MetaNetX namespace

Reaction: reduced [NADPH--hemoprotein reductase] + L-isoleucine + O2 = oxidized [NADPH--hemoprotein reductase] + N-hydroxy-L-isoleucine + H2O
Not balanced or not checked.
Compounds:
- reduced [NADPH--hemoprotein reductase] (MNXM1090405; rheaG:11964)
- L-isoleucine (MNXM728337; chebi:58045), C6H13NO2, charge 0, SMILES CC[C@H](C)[C@H]([NH3+])C(=O)[O-]
- O2 (MNXM735438; chebi:15379), O2, charge 0, SMILES O=O
- oxidized [NADPH--hemoprotein reductase] (MNXM1090406; rheaG:11965)
- N-hydroxy-L-isoleucine (MNXM3068; chebi:61131), C6H12NO3, charge -1, SMILES CC[C@H](C)[C@H](NO)C(=O)[O-]
- H2O (WATER; mnx:WATER), H2O, charge 0, SMILES [H]O[H]

The same reaction in each source database:
- Rhea 30479: L-isoleucine + reduced [NADPH--hemoprotein reductase] + O2 = N-hydroxy-L-isoleucine + oxidized [NADPH--hemoprotein reductase] + H2O + 2 H(+)
